HOXA9-MEIS1-PBX2 complex
Homo sapiens, CORUM

MEIS1 is capable of forming a triple complex with HOXA9 and each of the three known PBX proteins in the absence of DNA (PMID:10082572).

Functions: DNA binding; nucleus; erythrocyte differentiation
Disease: Aberrant activation of the HOX, MEIS, and PBX homeodomain protein families is associated with leukemias, and retrovirally driven coexpression of HOXA9 and MEIS1 is sufficient to induce myeloid leukemia in mice (cited in PMID:10082572).
Cell line: human U-937 and KG1 myeloid leukemia cells
Purification: anti tag coimmunoprecipitation; coimmunoprecipitation; electrophoretic mobility shift assay; fluorescence microscopy
Reference: PMID 10082572

Subunits (3):
- HOXA9 (homeobox A9): Homeobox protein Hox-A9
- MEIS1 (Meis homeobox 1): Homeobox protein Meis1
- PBX2 (PBX homeobox 2): Pre-B-cell leukemia transcription factor 2
